Pathway figure: Heatmap and expression values of probe sets related to irinotecan metabolism in both liver and tumor
Paper: The transcriptomic response to irinotecan in colon carcinoma bearing mice preconditioned by fasting. Franny Jongbloed, et al. Oncotarget. 2019 Mar 15;10(22):2224-2234. PMC6481335, F4
Possible Homo sapiens genes, matched automatically to the figure's text: ABCC1, ABCC2, ABCG2, CES1, CES2, CES3, UGT1A1, APC

Caption: (A) Heatmap and expression values of probe sets related to irinotecan metabolism in both liver and tumor. Expression levels are depicted as the ratio of levels of fasted divided by ad libitum fed mice. The coloring scale represents the degree of either upregulated (red) or downregulated (blue) expression values. (B) Overview of the pathway of irinotecan metabolism outside and inside the liver cell, including the transportation into the intestine. The coloring scale represents the expression values in the liver depicted as the ratio of levels of fasted divided by ad libitum fed mice. These levels are also depicted in figure A. Dashed arrows are suggested actions of which the exact mechanisms are unclear. Abbreviations: AL, ad libitum; Ces, carboxylesterase; SN-38, active metabolite of irinotecan; SN-38G, SN-38 glucuronide form; Abcc, ATP binding cassette subfamily C; NPC/APC, carbonyloxycamptothecin; Cyp3a, cytochrome P450 3A; Ugt1a1, Uridine glucuronosyltransferase 1A1.
